Trifluridine Drug Metabolism Action Pathway (PW144557)

Organism: Homo sapiens
Category: Drug Action

Compounds and other labels in the diagram
Trifluridine